Reactions and enzymes of one metabolic pathway
1. FAD + [protein]-L-histidine + H+ = [protein]-L-histidine-FADH2
   enzyme: no enzyme assigned
   note: natural substrates, protein
   ids: MetaCyc RXN-20704
2. [protein]-L-histidine-FADH2 + dioxygen + H+ = [protein]-L-histidine-flavin-N5-oxide + H2O
   enzyme: no enzyme assigned
   note: natural substrates, protein
   ids: MetaCyc RXN-20705
Gene names in square brackets are Swiss-Prot proteins with that EC number.

Pathway: flavin-N5-oxide biosynthesis (MetaCyc pathway; reactions matched in BKMS-react)